Pathway figure: Long-Term Management of Advanced Basal Cell Carcinoma: Current Challenges and Future Perspectives
Paper: Long-Term Management of Advanced Basal Cell Carcinoma: Current Challenges and Future Perspectives. Markus V. Heppt, et al. Cancers (Basel). 2022 Oct;14(19):4547. PMC9559463, F1
Possible Homo sapiens genes, matched automatically to the figure's text: SMO, SUFU, PTCH1

Caption: Schematic representation of the Hedgehog (HH) signaling pathway. (A) Binding of the extracellular HH ligand to the Patched 1 (PTCH1) receptor releases Smoothened (SMO) from inhibition. SMO starts an intracellular signaling cascade including Suppressor of Fused (SUFU), which results in activation of the transcription factors of the GLI family; (B) loss-of-function mutations in PTCH1 or activating mutations in SMO activate the HH signaling pathway in basal cell carcinoma (BCC) cells. This process can be inhibited by HH pathway inhibitors (HHI); (C) intrinsic resistance as caused by SMO G497W mutation, or acquired resistance as caused by SMO D473Y mutation impede entry of the drug into the binding site. Modified according to [].
